Relations of Homo sapiens FSCN3 in Comparative Toxicogenomics Database, through Pathway Commons
This database curates links between chemicals and genes. Its gene-to-gene pairs are inferred by rule, often only because both genes are linked to the same chemical, so the cited papers may not show a direct effect.

FSCN3 is affected by CGP 52608 [PMID 28238834]; acrylamide [PMID 32763439]; aristolochic acid A [PMID 33212167]; benzo[a]pyrene [PMID 22316170, 27901495]; sodium arsenite [PMID 21457566].
FSCN3 is in a complex with RORA.